tryptophan degradation X (mammalian, via tryptamine)

Organism: Homo sapiens
Source: HumanCyc (Pathway Commons 12) PWY-6307

General Background In mammals trp is an essential amino acid that must be obtained in the diet. It is utilized in protein synthesis and in biosynthesis of the neurotransmitter serotonin. It is catabolized via the kynurenine pathway in most tissues. This pathway is the major catabolic route of trp in mammals, as well as an anabolic source of NAD+. trp is also catabolized via the serotonergic pathway in the central nervous system (CNS), producing serotonin and other indoleamines. Metabolites of the kynurenine pathway are involved in many biological processes. In the CNS products of both pathways have consequences for the modulation of physiology and behavior and for the pathophysiology of some diseases (in (PMID 18282734), (PMID 9291104) and reviewed in (PMID 16942634) and (PMID 15018833)). See pathways tryptophan degradation to 2-amino-3-carboxymuconate semialdehyde and its pathway links and pathway serotonin and melatonin biosynthesis. About This Pathway The trace amine tryptamine is produced in the brain and possibly other tissues by the decarboxylation of trp. tryptamine is believed to function as a neurotransmitter or neuromodulator in the CNS of mammals (in (PMID 12538805)). It is catabolized by monoamine oxidase A catalyzed oxidation to indole_acetaldehyde. This aldehyde can then be oxidized to indole-3-acetate by an undetermined isoform of aldehyde dehydrogenase (EC 1.2.1.3), or reduced to cpd-341 (tryptophol) by aldehyde reductase in the presence of NADPH ( (PMID 12538805, 4146452) and in (PMID 8098507)). It was previously suggested that the cytochrome P450 isozyme CYP2D6 mediates the oxidative deamination of tryptamine, but later work showed that monoamine oxidase A was responsible for this activity (PMID 12538805). An additional metabolite of tryptamine has been identified as (4R)-2-(3-indolylmethyl)-1,3-thiazolidine-4-carboxylate, a condensation product of indole_acetaldehyde and free cys present in brain tissue. Its formation in vitro is spontaneous and its bioligical function is unknown (PMID 3689382, 3373215). Reviewed in (PMID 8098507).
Evidence (PubMed): 6158559, 6181210, 6131537, 6645790, 12538805, 3689382, 8098507

Steps in order:

1. L-tryptophan + H+ → CO2 + tryptamine
This enzyme was assayed using 5-hydroxy-tryptophan as substrate (PMID 4091266).
Inputs: trp + H+
Outputs: tryptamine + CO2
Compartment: cytosol
Catalyst: DDC with cofactor pyridoxal-P (EC 4.1.1.28)
Where:
  DDC = complex of 2 aromatic-L-amino-acid decarboxylase subunit (DDC)
Evidence (PubMed): 4091266
Leads to: step 2

2. tryptamine + H2O + oxygen → ammonia + indole acetaldehyde + hydrogen peroxide + H+
Inputs: O2 + tryptamine + H2O
Outputs: ammonia + hydrogen peroxide + H+ + indole acetaldehyde
Compartment: cytosol
Catalyst: MAO-A (MAOA) [mitochondrial membrane part] | MAO-B (MAOB) [mitochondrial envelope] (EC 1.4.3.4)
Where:
  indole acetaldehyde = indol-3-ylacetaldehyde
Leads to: step 3, step 4

3. indole acetaldehyde + NAD+ + H2O → indole-3-acetate + NADH + 2 H+
Inputs: indole acetaldehyde + NAD+ + H2O
Outputs: NADH + 2 H+ + indole-3-acetate
Compartment: cytosol
Catalyst: Fatty aldehyde dehydrogenase (ALDH3A2) [membrane] (EC 1.2.1.3)

4. indole acetaldehyde + NADPH + H+ → indole-3-ethanol + NADP+
Inputs: NADPH + indole acetaldehyde + H+
Outputs: NADP+ + indole-3-ethanol
Compartment: cytosol
Catalyst: Alcohol dehydrogenase [NADP+] (AKR1A1) (EC 1.1.1.2)
Where:
  indole-3-ethanol = tryptophol

Participating genes (5): AKR1A1, ALDH3A2, DDC, MAOA, MAOB